Dmtf1: innate immunity interactions
Curated in InnateDB. Organism: Mus musculus.

Dmtf1 interacts with Areg (transcriptional regulation; Areg dna). chromatin immunoprecipitation assay, PMID 19816943
Dmtf1 interacts with Egr1 (transcriptional regulation). chromatin immunoprecipitation assay, PMID 19816943
Dmtf1 interacts with Junb (transcriptional regulation; Junb dna). chromatin immunoprecipitation assay, PMID 19816943
Dmtf1 interacts with Thbs1 (transcriptional regulation; Thbs1 dna). chromatin immunoprecipitation assay, PMID 19816943